A compound

Properties
  Formula: C21H24N2
  Exact mass: 304.1939
  Mol weight: 304.43

Reactions
  this compound <=> Hapalindole H (R12004, EC 5.5.1.31)
  this compound <=> 12-epi-Hapalindole U (R12005, EC 5.5.1.32)
  this compound <=> 12-epi-Fischerindole U (R12006, EC 5.5.1.33)
  Geranyl diphosphate + 3-[(Z)-2-Isocyanoethenyl]-1H-indole <=> this compound + Diphosphate (R12089, EC 2.5.1.146)
  this compound <=> Hapalindole U (R13314, EC 5.5.1.36)

This compound is 3-Geranyl-3-[(Z)-2-isocyanoethenyl]-1H-indole.
KEGG compound C21837
